Hyperplasia, Leydig cell
Key event 415, AOP-Wiki

Level of organisation: Cellular
Cell type: Leydig cell
Component: process hyperplasia (D006965), action increased
Upstream events: Increase proliferation, Leydig cell
Downstream events: decreased, Fertility

Part of:
- PPARα activation leading to impaired fertility in adult male rodents (AOP 51, as key event)